opn7b (ZFIN:ZDB-GENE-130530-850)
GO-CAM causal activity model. Organism: Danio rerio.

Annotated activities:
- opn7b acts causally upstream of or within phototransduction [PMID 26450929]